Organism: Escherichia coli O1:K1 / APEC

Member: Galactokinase, gene galK (Ecok1_06460), UniProt A1A900, EC 2.7.1.6
  alpha-D-galactose + ATP = alpha-D-galactose 1-phosphate + ADP + H(+) [RHEA:13553]
  Location: Cytoplasm
  Evidence for the pathway: by sequence model

Pathway: galactose metabolism (carbohydrate metabolism) in Escherichia coli O1:K1 / APEC.
